dTDP-L-megosamine (cpd08716) in ModelSEED biochemistry

formula C18H30N3O13P2, charge -1, mass 558.0; SMILES Cc1cn([C@H]2C[C@H](O)[C@@H](COP(=O)([O-])OP(=O)([O-])O[C@@H]3C[C@@H]([NH+](C)C)[C@@H](O)[C@H](C)O3)O2)c(=O)[nH]c1=O; InChIKey XPIWJCQKSXFPJI-AUZYSZHDSA-M

Synonyms: dTDP-beta-L-megosamine

KEGG C11919; MetaCyc CPD-14683

Consumed in:
- dTDP-L-megosamine => dTDP 1-ester with 2,6-dideoxy-L-erythro-hexopyranos-3-ulose (rxn04304)
- Erythromycin C + dTDP-L-megosamine <=> H+ + dTDP + Megalomicin A (rxn04367)
- dTDP-L-megosamine => dTDP-beta-L-daunosamine (rxn14035, EC 2.1.1.-)
- dTDP-L-megosamine => dTDP-L-ristosamine (rxn39914)
- NADP + dTDP-L-megosamine <=> NADPH + H+ + dTDP-3-N,N-dimethylamino-4-oxo-2,3,6-trideoxy-alpha-L-glucose (rxn40903)